Ortholog: drebrin
KEGG ortholog K25391
Symbol: DBN1

## Functional classification
  KEGG Orthology (KO) > Brite Hierarchies > Protein families: signaling and cellular processes > Cilium and associated proteins
  Cilium and associated proteins > Primary cilia and associated proteins > Other primary cilia associated proteins

## Genes in model organisms
  Homo sapiens (human): DBN1
  Mus musculus (house mouse): Dbn1
  Rattus norvegicus (rat): Dbn1
  Danio rerio (zebrafish): dbn1

## References
  Toda M et al. Molecular cloning of cDNA encoding human drebrin E and chromosomal mapping of its gene. Biochem Biophys Res Commun 196:468-72 (1993) PMID:8216329
